Relations of Homo sapiens RCN1 in Comparative Toxicogenomics Database, through Pathway Commons
This database curates links between chemicals and genes. Its gene-to-gene pairs are inferred by rule, often only because both genes are linked to the same chemical, so the cited papers may not show a direct effect.

RCN1 has its expression controlled by ESR1 [PMID 20884965]; FGF2 [PMID 37664457].
RCN1 has its state changed by AQP7 [PMID 11972053, 32406909]; AQP9 [PMID 11972053, 19341753, 32406909]; AS3MT [PMID 28537708, 32406909]; CTSL [PMID 23968587, 32406909]; GSTO1 [PMID 16930657, 32406909]; PNP [PMID 12928150, 19248796, 32406909]; SLCO1B1 [PMID 16479312, 32406909].
RCN1 is affected by 2,2',4,4'-Tetrabromodiphenyl ether [PMID 31675489]; 2,3,7,8-tetrachlorodibenzodioxine [PMID 17555868, 17942748, 21215274, 34747641]; 2,4,6-tribromophenol [PMID 31675489]; 2,4-dibromophenyl 2,4,6-tribromophenyl ether [PMID 31675489]; 3,3',5,5'-tetrabromobisphenol A [PMID 31675489]; 5-azacytidine [PMID 20823114]; Bisphenol B [PMID 34186270]; CGP 52608 [PMID 28238834]; Cuprizon [PMID 34122009]; FR900359 [PMID 37730182]; Resveratrol [PMID 23557933]; S-(1,2-dichlorovinyl)-L-cysteine [PMID 35811015]; all-trans-retinoic acid [PMID 33167477]; aristolochic acid A [PMID 33212167]; arsenite(3-) [PMID 32406909]; benzo[a]pyrene [PMID 27901495]; bis(2-ethylhexyl) phthalate [PMID 31163220]; bisphenol A [PMID 31601247, 31675489, 34186270, 37567409]; bisphenol F [PMID 34186270]; carmustine [PMID 15980968]; cisplatin [PMID 27594783]; copper(II) sulfate [PMID 19549813]; decabromodiphenyl ether [PMID 31675489]; doxorubicin [PMID 29803840]; genistein [PMID 20884965].
RCN1 is affected by haloperidol [PMID 34122009]; ivermectin [PMID 32959892]; lipopolysaccharide [PMID 27339419, 35811015]; menadione [PMID 20044591]; nitric oxide [PMID 19320461]; paracetamol [PMID 26690555, 29067470]; sodium arsenite [PMID 34032870]; thapsigargin [PMID 22378314]; tunicamycin [PMID 22378314]; valproic acid [PMID 23179753]; vorinostat [PMID 17593366]; zoledronic acid [PMID 28871336].
RCN1 is in a complex with G3BP1; RORA.